A0A0N4SV83
Organism: Mus musculus

Ligands in cell-cell communication lists:
- A7VMS6: listed by OmniPath ligrecextra; stimulation; PMID 9560253, 9295021, 18448674, 18332182
- B2m (Beta-2-microglobulin): listed by OmniPath ligrecextra; PMID 32196115, 18083576, 18448674
- H2-D1 (H-2 class I histocompatibility antigen, D-B alpha chain): listed by OmniPath ligrecextra; stimulation; PMID 9560253, 9295021, 18448674, 18332182
- H2-Q10 (H-2 class I histocompatibility antigen, Q10 alpha chain): listed by OmniPath ligrecextra; stimulation; PMID 9560253, 9295021, 18448674, 18332182
- H2-Q7 (H-2 class I histocompatibility antigen, Q7 alpha chain): listed by OmniPath ligrecextra; stimulation; PMID 9560253, 9295021, 18448674, 18332182
- H2-T23 (H-2 class I histocompatibility antigen, D-37 alpha chain): listed by OmniPath ligrecextra; stimulation; PMID 24223577, 9486650, 18448674, 15728498, 18332182